3',5'-cyclic-nucleotide phosphodiesterase
Rhea reaction RHEA:14653

Enzyme classification: EC 3.1.4.17, 3',5'-cyclic-nucleotide phosphodiesterase
Equation: a nucleoside 3',5'-cyclic phosphate + H2O = a nucleoside 5'-phosphate + H(+)
Left side:
- a nucleoside 3',5'-cyclic phosphate [nucleoside 3',5'-cyclic phosphate anion]: CHEBI:58464; formula C5H6O5PR2, charge -1; SMILES [1*][C@@H]1O[C@@H]2COP(=O)([O-])O[C@H]2[C@H]1[2*]
- H2O [water]: CHEBI:15377; formula H2O, charge 0; SMILES O
Right side:
- a nucleoside 5'-phosphate [nucleoside 5'-phosphate dianion]: CHEBI:57867; formula C5H7O6PR2, charge -2; SMILES [1*][C@@H]1O[C@H](COP(=O)([O-])[O-])[C@@H](O)[C@H]1[2*]
- H(+) [hydron]: CHEBI:15378; formula H, charge 1; SMILES [H+]
Reaction SMILES (left to right): [1*][C@@H]1O[C@@H]2COP(=O)([O-])O[C@H]2[C@H]1[2*].[H]O[H]>>[1*][C@@H]1O[C@H](COP(=O)([O-])[O-])[C@@H](O)[C@H]1[2*].[H+]
Status: approved, chemically balanced.
Gene Ontology function: GO:0004114 3',5'-cyclic-nucleotide phosphodiesterase activity
Cross-references: MetaCyc 3.1.4.17-RXN; KEGG R03259
General form of 4 reaction(s):
- 3',5'-cyclic GMP + H2O = GMP + H(+) (RHEA:16957)
- 3',5'-cyclic AMP + H2O = AMP + H(+) (RHEA:25277)
- 3',5'-cyclic UMP + H2O = UMP + H(+) (RHEA:70575)
- 3',5'-cyclic CMP + H2O = CMP + H(+) (RHEA:72675)

Enzymes curated in Swiss-Prot (39 proteins, 16 organisms):
- Bos taurus (Bovine): PDE2A, cGMP-dependent 3',5'-cyclic phosphodiesterase (P14099; physiological direction left-to-right; experimental; PMID:1654333, PMID:6276403); PDE1A, Dual specificity calcium/calmodulin-dependent 3',5'-cyclic nucleotide phosphodiesterase 1A (P14100; physiological direction left-to-right; experimental; PMID:8537356); PDE1B, Dual specificity calcium/calmodulin-dependent 3',5'-cyclic nucleotide phosphodiesterase 1B (Q01061; physiological direction left-to-right; experimental; PMID:1326531)
- Drosophila melanogaster (Fruit fly): Pde1c, Dual specificity calcium/calmodulin-dependent 3',5'-cyclic nucleotide phosphodiesterase 1 (B7YZV4; physiological direction left-to-right; experimental; PMID:15673286)
- Helicobacter pylori (strain ATCC 700392 / 26695) (Campylobacter pylori): HP_1042, 3',5'-cyclic-nucleotide phosphodiesterase (O25683; experimental; PMID:23825549)
- Homo sapiens (Human): PDE2A, cGMP-dependent 3',5'-cyclic phosphodiesterase (O00408; physiological direction left-to-right; experimental; PMID:15938621, PMID:29392776, PMID:9210593); PDE1A, Dual specificity calcium/calmodulin-dependent 3',5'-cyclic nucleotide phosphodiesterase 1A (P54750; physiological direction left-to-right; experimental; PMID:8557689); PDE1B, Dual specificity calcium/calmodulin-dependent 3',5'-cyclic nucleotide phosphodiesterase 1B (Q01064; physiological direction left-to-right; experimental; PMID:15260978, PMID:8855339, PMID:9419816); PDE3B, cGMP-inhibited 3',5'-cyclic phosphodiesterase 3B (Q13370; physiological direction left-to-right; experimental; PMID:14592490); PDE1C, Dual specificity calcium/calmodulin-dependent 3',5'-cyclic nucleotide phosphodiesterase 1C (Q14123; physiological direction left-to-right; experimental; PMID:29860631, PMID:8557689); PDE3A, cGMP-inhibited 3',5'-cyclic phosphodiesterase 3A (Q14432; physiological direction left-to-right; experimental; PMID:1315035, PMID:25961942, PMID:8155697, PMID:8695850); PDE10A, cAMP and cAMP-inhibited cGMP 3',5'-cyclic phosphodiesterase 10A (Q9Y233; experimental; PMID:10373451, PMID:10393245, PMID:17389385, PMID:27058447)
- Mus musculus (Mouse): Pde1b, Dual specificity calcium/calmodulin-dependent 3',5'-cyclic nucleotide phosphodiesterase 1B (Q01065; physiological direction left-to-right; by similarity); Pde3b, cGMP-inhibited 3',5'-cyclic phosphodiesterase 3B (Q61409; physiological direction left-to-right; experimental; PMID:10454575); Pde1a, Dual specificity calcium/calmodulin-dependent 3',5'-cyclic nucleotide phosphodiesterase 1A (Q61481; physiological direction left-to-right; experimental; PMID:15901640); Pde1c, Dual specificity calcium/calmodulin-dependent 3',5'-cyclic nucleotide phosphodiesterase 1C (Q64338; physiological direction left-to-right; experimental; PMID:8810348); Pde10a, cAMP and cAMP-inhibited cGMP 3',5'-cyclic phosphodiesterase 10A (Q8CA95; experimental; PMID:10359840); Pde2a, cGMP-dependent 3',5'-cyclic phosphodiesterase (Q922S4; physiological direction left-to-right; experimental; PMID:21724846); Pde3a, cGMP-inhibited 3',5'-cyclic phosphodiesterase 3A (Q9Z0X4; physiological direction left-to-right; experimental; PMID:11420239)
- Mycobacterium tuberculosis (strain ATCC 25618 / H37Rv): Rv0805, cAMP/cGMP dual specificity phosphodiesterase Rv0805 (P9WP65; experimental; PMID:16313172, PMID:18757371, PMID:19801656)
- Nostoc sp. (strain PCC 7120 / SAG 25.82 / UTEX 2576): alr5338, 3',5'-cyclic-nucleotide phosphodiesterase alr5338 (Q8YLG0; experimental)
- Rattus norvegicus (Rat): Pde2a, cGMP-dependent 3',5'-cyclic phosphodiesterase (Q01062; physiological direction left-to-right; by similarity); Pde1b, Dual specificity calcium/calmodulin-dependent 3',5'-cyclic nucleotide phosphodiesterase 1B (Q01066; physiological direction left-to-right; experimental; PMID:1326532); Pde3a, cGMP-inhibited 3',5'-cyclic phosphodiesterase 3A (Q62865; physiological direction left-to-right; by similarity); Pde3b, cGMP-inhibited 3',5'-cyclic phosphodiesterase 3B (Q63085; physiological direction left-to-right; experimental; PMID:9631240); Pde1c, Dual specificity calcium/calmodulin-dependent 3',5'-cyclic nucleotide phosphodiesterase 1C (Q63421; physiological direction left-to-right; experimental; PMID:7568196); Pde10a, cAMP and cAMP-inhibited cGMP 3',5'-cyclic phosphodiesterase 10A (Q9QYJ6; experimental; PMID:10583409, PMID:14752115)
- Aliivibrio fischeri (Vibrio fischeri): cpdP, 3',5'-cyclic-nucleotide phosphodiesterase (Q56686)
- Caenorhabditis elegans: pde-1, Probable 3',5'-cyclic phosphodiesterase pde-1 (O18696); pde-2, Probable 3',5'-cyclic phosphodiesterase pde-2 (P30645); pde-5, Probable 3',5'-cyclic phosphodiesterase pde-5 (P91119); pde-3, Probable 3',5'-cyclic phosphodiesterase pde-3 (Q8I0P7; by similarity); pde-6, Probable 3',5'-cyclic phosphodiesterase pde-6 (Q9N2V9; by similarity)
- Candida albicans (Yeast): PDE1, 3',5'-cyclic-nucleotide phosphodiesterase (P32782)
- Cricetulus griseus (Chinese hamster) (Cricetulus barabensis griseus): PDE1B1, Dual specificity calcium/calmodulin-dependent 3',5'-cyclic nucleotide phosphodiesterase 1B (Q64395; physiological direction left-to-right; by similarity)
- Mycobacterium tuberculosis (strain CDC 1551 / Oshkosh): icc, cAMP/cGMP dual specificity phosphodiesterase MT0825 (P9WP64; by similarity)
- Saccharomyces cerevisiae (strain ATCC 204508 / S288c) (Baker's yeast): PDE1, 3',5'-cyclic-nucleotide phosphodiesterase 1 (P22434)
- Schizosaccharomyces pombe (strain 972 / ATCC 24843) (Fission yeast): cgs2, 3',5'-cyclic-nucleotide phosphodiesterase (P36599)
- Yersinia pestis: cpdP, Probable 3',5'-cyclic-nucleotide phosphodiesterase (Q8ZD92)

Literature: PMID:4365506, PMID:19801656, PMID:16313172, PMID:19828435, PMID:15147193, PMID:23899287
